AHSA1
Type: protein
Organism: Homo sapiens
Identifier: O95433
Protein name: Activator of 90 kDa heat shock protein ATPase homolog 1

Curated causal relations that act on it:
- ABL1 (Tyrosine-protein kinase ABL1) up-regulates the activity of AHSA1 by phosphorylation at Tyr223 (LTSPEELyRVFTTQE).
  Evidence (PMID 26235616; Homo sapiens): Here, we show that c-Abl kinase phosphorylates Y223 in human Aha1 (hAha1), promoting its interaction with Hsp90. This, consequently, results in an increased Hsp90 ATPase activity